MNXR158373: Ceramide Cholinephosphotransferase

Reaction: CDP-choline + Ceramide (homo sapiens) = CMP + Sphingomyelin (homo sapiens)
Not balanced or not checked.

The same reaction in each source database:
- BiGG HMR_0763 (Ceramide Cholinephosphotransferase): H+ + CMP C9H12N3O8P + Sphingomyelin (homo sapiens) = Ceramide (homo sapiens) + CDPcholine C14H25N4O11P2
